iEK1008: Fatty Acid Metabolism (part 1 of 2)
Organism: Mycobacterium tuberculosis H37Rv
92 reactions and 137 genes.

1. Glycolipid 1,6-alpha-D-mannosyltransferase (G16MTM1)
   GDP-D-mannose + Phosphatidyl 1D myo inositol (C16:0, C19:0) => Phosphatidylinositol mannoside (tuberculosis) + GDP + H+  (cytosol)
   Genes: pimA [Rv2610c]
   MetaNetX MNXR99824

2. G16MTM6
   Phosphatidylinositol mannoside (tuberculosis) + GDP-D-mannose => Phosphatidylinositol mannoside di-mannose (tuberculosis) + GDP + H+  (cytosol)
   Genes: pimB [Rv2188c]
   MetaNetX MNXR99829

3. G16MTM7
   Phosphatidylinositol mannoside di-mannose (tuberculosis) + GDP-D-mannose => Phosphatidylinositol mannoside tri-mannose (tuberculosis) + GDP + H+  (cytosol)
   MetaNetX MNXR99830

4. G16MTM8
   Phosphatidylinositol mannoside tri-mannose (tuberculosis) + GDP-D-mannose => Phosphatidylinositol mannoside tetra-mannose (tuberculosis) + GDP + H+  (cytosol)
   MetaNetX MNXR99831

5. G16MTM9
   Phosphatidylinositol mannoside tetra-mannose (tuberculosis) + GDP-D-mannose => Phosphatidylinositol mannoside penta-mannose (tuberculosis) + GDP + H+  (cytosol)
   Genes: pimE [Rv1159]
   MetaNetX MNXR99832

6. G16MTM10
   Phosphatidylinositol mannoside penta-mannose (tuberculosis) + GDP-D-mannose => Phosphatidylinositol mannoside hexa-mannose (tuberculosis) + GDP + H+  (cytosol)
   Genes: Rv1500
   MetaNetX MNXR99825

7. MANAT2
   Phosphatidylinositol mannoside di-mannose (tuberculosis) + Palmitoyl-CoA (n-C16:0CoA) => Acyl phosphatidylinositol mannoside di-mannose (tuberculosis) + CoA  (cytosol)
   Genes: Rv2611c
   MetaNetX MNXR101391

8. G16MTM4
   Acyl phosphatidylinositol mannoside di-mannose (tuberculosis) + (E,E,E,E,E,E,E,Z,Z) decaprenyl mannose phosphate => Acyl phosphatidylinositol mannoside tri-mannose (tuberculosis) + (E,E,E,E,E,E,E,Z,Z) decaprenyl phosphate + H+  (cytosol)
   MetaNetX MNXR99827

9. G16MTM5
   Acyl phosphatidylinositol mannoside tri-mannose (tuberculosis) + (E,E,E,E,E,E,E,Z,Z) decaprenyl mannose phosphate => Acyl phosphatidylinositol mannoside tetra-mannose (tuberculosis) + (E,E,E,E,E,E,E,Z,Z) decaprenyl phosphate + H+  (cytosol)
   MetaNetX MNXR99828

10. MANAT3
   Acyl phosphatidylinositol mannoside di-mannose (tuberculosis) + Palmitoyl-CoA (n-C16:0CoA) => Di-acyl phosphatidylinositol mannoside di-mannose (tuberculosis) + CoA  (cytosol)
   MetaNetX MNXR101392

11. MANAT1
   Phosphatidylinositol mannoside (tuberculosis) + Palmitoyl-CoA (n-C16:0CoA) => Acyl phosphatidylinositol mannoside (tuberculosis) + CoA  (cytosol)
   Genes: Rv2611c
   MetaNetX MNXR101390

12. Methylmalonyl-CoA decarboxylase (MMCD), EC 4.1.1.9, 4.1.1.41
   H+ + (S)-Methylmalonyl-CoA => CO2 + Propanoyl-CoA  (cytosol)
   Genes: accD4 [Rv3799c]
   Rhea 21398, 21397; KEGG R00923; MetaNetX MNXR101656

13. Methylmalonyl-CoA epimerase (MME), EC 5.1.99.1
   (S)-Methylmalonyl-CoA => (R)-Methylmalonyl-CoA  (cytosol)
   Genes: far [Rv0855] or Rv1322A or mcr [Rv1143]
   Rhea 20556, 20555; KEGG R02765; MetaNetX MNXR101657

14. Methylmalonyl-CoA mutase (MMM2), EC 5.4.99.2
   Succinyl-CoA <=> (R)-Methylmalonyl-CoA  (cytosol)
   Genes: mutA [Rv1492] and mutB [Rv1493]
   Rhea 22891, 22888; KEGG R00833; MetaNetX MNXR101661

15. Malonyl-CoA Decarboxylase cytoplasmic (MCD), EC 4.1.1.9
   H+ + Malonyl CoA => Acetyl-CoA + CO2  (cytosol)
   Genes: accD6 [Rv2247] and accD4 [Rv3799c] and accD5 [Rv3280] and accE5 [Rv3281] and accA3 [Rv3285]
   Rhea 18781, 18782; KEGG R00233; MetaNetX MNXR101412

16. Fatty acid synthase  n C80   lumped reaction (FAS80_L), EC 2.3.1.85
   Acetyl-CoA + 8 H+ + 3 Malonyl CoA + 6 NADPH => 3 CO2 + 4 CoA + 2 H2O + 6 NADP+ + Octanoate (n-C8:0)  (cytosol)
   Genes: fabG2 [Rv1350] and fas [Rv2524c] and inhA [Rv1484] and pks15 [Rv2947c]
   MetaNetX MNXR99416

17. Fatty-acid--CoA ligase (octanoate) (FACOAL80), EC 6.2.1.3
   ATP + CoA + Octanoate (n-C8:0) <=> AMP + Octanoyl-CoA (n-C8:0CoA) + Diphosphate  (cytosol)
   Genes: fadD23 [Rv3826] or fadD24 [Rv1529] or fadD21 [Rv1185c] or fadD9 [Rv2590] or fadD10 [Rv0099]
   Rhea 33633, 33634; MetaNetX MNXR99205

18. FAD_11
   CoA + FAD + NAD+ + Octanoyl-CoA (n-C8:0CoA) => Acetyl-CoA + FADH2 + Hexacosanoyl-CoA + NADH  (cytosol)
   Genes: (fadE1 [Rv0131c] or fadE2 [Rv0154c] or Rv0215c or fadE4 [Rv0231] or fadE5 [Rv0244c] or fadE6 [Rv0271c] or fadE7 [Rv0400c] or fadE9 [Rv0752c] or fadE10 [Rv0873] or fadE12 [Rv0972c] or fadE13 [Rv0975c] or mbtN [Rv1346] or fadE15 [Rv1467c] or fadE16 [Rv1679] or fadE18 [Rv1933c] or fadE17 [Rv1934c] or fadE20 [Rv2724c] or fadE21 [Rv2789c] or fadE22 [Rv3061c] or fadE24 [Rv3139] or fadE23 [Rv3140] or fadE25 [Rv3274c] or fadE26 [Rv3504] or fadE27 [Rv3505] or fadE29 [Rv3543c] or fadE28 [Rv3544c] or fadE30 [Rv3560c] or fadE31 [Rv3562] or fadE32 [Rv3563] or fadE33 [Rv3564] or fadE34 [Rv3573c] or fadE36 [Rv3761c] or fadE35 [Rv3797] or fadE8 [Rv0672] or fadE19 [Rv2500c]) and (echA1 [Rv0222] or echA2 [Rv0456c] or echA3 [Rv0632c] or echA4 [Rv0673] or echA5 [Rv0675] or echA7 [Rv0971c] or echA8 [Rv1070c] or echA9 [Rv1071c] or echA11 [Rv1141c] or echA10 [Rv1142c] or echA12 [Rv1472] or echA13 [Rv1935c] or echA14 [Rv2486] or echA15 [Rv2679] or echA16 [Rv2831] or echA17 [Rv3039c] or echA19 [Rv3516] or echA20 [Rv3550] or echA21 [Rv3774] or echA6 [Rv0905] or Rv3374 or echA18 [Rv3373]) and (fadB2 [Rv0468] or fadB3 [Rv1715] or fadB5 [Rv1912c] or fadB4 [Rv3141]) and (fadA2 [Rv0243] or fadA3 [Rv1074c] or fadA5 [Rv3546] or fadA6 [Rv3556c] or fadA4 [Rv1323] or Rv0859)

19. FAD_12
   CoA + FAD + Hexacosanoyl-CoA + NAD+ => Acetyl-CoA + Butanoyl-CoA + FADH2 + NADH  (cytosol)
   Genes: (fadE1 [Rv0131c] or fadE2 [Rv0154c] or Rv0215c or fadE4 [Rv0231] or fadE5 [Rv0244c] or fadE6 [Rv0271c] or fadE7 [Rv0400c] or fadE9 [Rv0752c] or fadE10 [Rv0873] or fadE12 [Rv0972c] or fadE13 [Rv0975c] or mbtN [Rv1346] or fadE15 [Rv1467c] or fadE16 [Rv1679] or fadE18 [Rv1933c] or fadE17 [Rv1934c] or fadE20 [Rv2724c] or fadE21 [Rv2789c] or fadE22 [Rv3061c] or fadE24 [Rv3139] or fadE23 [Rv3140] or fadE25 [Rv3274c] or fadE26 [Rv3504] or fadE27 [Rv3505] or fadE29 [Rv3543c] or fadE28 [Rv3544c] or fadE30 [Rv3560c] or fadE31 [Rv3562] or fadE32 [Rv3563] or fadE33 [Rv3564] or fadE34 [Rv3573c] or fadE36 [Rv3761c] or fadE35 [Rv3797] or fadE8 [Rv0672] or fadE19 [Rv2500c]) and (echA1 [Rv0222] or echA2 [Rv0456c] or echA3 [Rv0632c] or echA4 [Rv0673] or echA5 [Rv0675] or echA7 [Rv0971c] or echA8 [Rv1070c] or echA9 [Rv1071c] or echA11 [Rv1141c] or echA10 [Rv1142c] or echA12 [Rv1472] or echA13 [Rv1935c] or echA14 [Rv2486] or echA15 [Rv2679] or echA16 [Rv2831] or echA17 [Rv3039c] or echA19 [Rv3516] or echA20 [Rv3550] or echA21 [Rv3774] or echA6 [Rv0905] or Rv3374 or echA18 [Rv3373]) and (fadB2 [Rv0468] or fadB3 [Rv1715] or fadB5 [Rv1912c] or fadB4 [Rv3141]) and (fadA2 [Rv0243] or fadA3 [Rv1074c] or fadA5 [Rv3546] or fadA6 [Rv3556c] or fadA4 [Rv1323] or Rv0859)

20. FAD_13
   Butanoyl-CoA + CoA + FAD + 3 H2O + NAD+ => 2 Acetyl-CoA + FADH2 + 3 H+ + NADH  (cytosol)
   Genes: (fadE1 [Rv0131c] or fadE2 [Rv0154c] or Rv0215c or fadE4 [Rv0231] or fadE5 [Rv0244c] or fadE6 [Rv0271c] or fadE7 [Rv0400c] or fadE9 [Rv0752c] or fadE10 [Rv0873] or fadE12 [Rv0972c] or fadE13 [Rv0975c] or mbtN [Rv1346] or fadE15 [Rv1467c] or fadE16 [Rv1679] or fadE18 [Rv1933c] or fadE17 [Rv1934c] or fadE20 [Rv2724c] or fadE21 [Rv2789c] or fadE22 [Rv3061c] or fadE24 [Rv3139] or fadE23 [Rv3140] or fadE25 [Rv3274c] or fadE26 [Rv3504] or fadE27 [Rv3505] or fadE29 [Rv3543c] or fadE28 [Rv3544c] or fadE30 [Rv3560c] or fadE31 [Rv3562] or fadE32 [Rv3563] or fadE33 [Rv3564] or fadE34 [Rv3573c] or fadE36 [Rv3761c] or fadE35 [Rv3797] or fadE8 [Rv0672] or fadE19 [Rv2500c]) and (echA1 [Rv0222] or echA2 [Rv0456c] or echA3 [Rv0632c] or echA4 [Rv0673] or echA5 [Rv0675] or echA7 [Rv0971c] or echA8 [Rv1070c] or echA9 [Rv1071c] or echA11 [Rv1141c] or echA10 [Rv1142c] or echA12 [Rv1472] or echA13 [Rv1935c] or echA14 [Rv2486] or echA15 [Rv2679] or echA16 [Rv2831] or echA17 [Rv3039c] or echA19 [Rv3516] or echA20 [Rv3550] or echA21 [Rv3774] or echA6 [Rv0905] or Rv3374 or echA18 [Rv3373]) and (fadB2 [Rv0468] or fadB3 [Rv1715] or fadB5 [Rv1912c] or fadB4 [Rv3141]) and (fadA2 [Rv0243] or fadA3 [Rv1074c] or fadA5 [Rv3546] or fadA6 [Rv3556c] or fadA4 [Rv1323] or Rv0859)

21. Fatty acid synthase  n C100 (FAS100), EC 2.3.1.85
   3 H+ + Malonyl CoA + 2 NADPH + Octanoate (n-C8:0) => CO2 + CoA + Decanoate (n-C10:0) + H2O + 2 NADP+  (cytosol)
   Genes: fabG2 [Rv1350] and fas [Rv2524c] and inhA [Rv1484] and pks15 [Rv2947c]
   MetaNetX MNXR99382

22. Fatty acid synthase  n C120 (FAS120), EC 2.3.1.85
   Decanoate (n-C10:0) + 3 H+ + Malonyl CoA + 2 NADPH => CO2 + CoA + Dodecanoate (n-C12:0) + H2O + 2 NADP+  (cytosol)
   Genes: fabG2 [Rv1350] and fas [Rv2524c] and inhA [Rv1484] and pks15 [Rv2947c]
   MetaNetX MNXR99386

23. Fatty acid synthase  n C140 (FAS140), EC 2.3.1.85
   Dodecanoate (n-C12:0) + 3 H+ + Malonyl CoA + 2 NADPH => CO2 + CoA + H2O + 2 NADP+ + Tetradecanoate (n-C14:0)  (cytosol)
   Genes: fabH [Rv0533c] or (fabG2 [Rv1350] and fas [Rv2524c] and inhA [Rv1484] and pks15 [Rv2947c])
   MetaNetX MNXR99390

24. Fatty acid oxidation (tetradecanoate) (FAO1)
   ATP + 7 CoA + 6 FAD + 6 H2O + 6 NAD+ + Tetradecanoate (n-C14:0) => 7 Acetyl-CoA + AMP + 6 FADH2 + 6 H+ + 6 NADH + Diphosphate  (cytosol)
   Genes: fadB2 [Rv0468] and Rv0859 and fadB [Rv0860] and Rv1144 and fadA4 [Rv1323]
   MetaNetX MNXR99245

25. Fatty acid  CoA ligase  tetradecanoate (FACOAL140)
   ATP + CoA + Tetradecanoate (n-C14:0) <=> AMP + Diphosphate + Tetradecanoyl-CoA (n-C14:0CoA)  (cytosol)
   Genes: fadD34 [Rv0035] or fadD10 [Rv0099] or fadD7 [Rv0119] or fadD5 [Rv0166] or fadD4 [Rv0214] or fadD2 [Rv0270] or fadD30 [Rv0404] or fadD8 [Rv0551c] or Rv0852 or fadD14 [Rv1058] or fadD21 [Rv1185c] or fadD36 [Rv1193] or fadD6 [Rv1206] or fadD12 [Rv1427c] or fadD25 [Rv1521] or fadD24 [Rv1529] or Rv1549 or fadD11 [Rv1550] or fadD1 [Rv1750c] or fadD31 [Rv1925] or fadD15 [Rv2187] or fadD35 [Rv2505c] or fadD9 [Rv2590] or fadD26 [Rv2930] or fadD28 [Rv2941] or fadD22 [Rv2948c] or fadD29 [Rv2950c] or fadD13 [Rv3089] or fadD17 [Rv3506] or fadD18 [Rv3513c] or fadD19 [Rv3515c] or fadD3 [Rv3561] or fadD32 [Rv3801c] or fadD23 [Rv3826]
   MetaNetX MNXR99145

26. Fatty-acid-CoA thioesterase (tetradecanoate) (FACOAE140), EC 3.1.2.2
   H2O + Tetradecanoyl-CoA (n-C14:0CoA) => CoA + H+ + Tetradecanoate (n-C14:0)  (cytosol)
   Genes: fcoT [Rv0098] or tesB2 [Rv2605c] or tesB1 [Rv1618]
   MetaNetX MNXR99129

27. Fatty acid synthase  n C160 (FAS160), EC 2.3.1.85
   3 H+ + Malonyl CoA + 2 NADPH + Tetradecanoate (n-C14:0) => CO2 + CoA + H2O + Hexadecanoate (n-C16:0) + 2 NADP+  (cytosol)
   Genes: fabG2 [Rv1350] and fas [Rv2524c] and inhA [Rv1484] and pks15 [Rv2947c]
   MetaNetX MNXR99396

28. 2-acyl-glycerophospho-ethanolamine acyltransferase (n-C16:0) (2AGPEAT160), EC 2.3.1.40
   2-Acyl-sn-glycero-3-phosphoethanolamine (n-C16:0) + ATP + Hexadecanoate (n-C16:0) => AMP + Phosphatidylethanolamine (dihexadecanoyl, n-C16:0) + Diphosphate  (cytosol)
   MetaNetX MNXR94760

29. PLIPA1E160, EC 3.1.1.32
   H2O + Phosphatidylethanolamine (dihexadecanoyl, n-C16:0) => 2-Acyl-sn-glycero-3-phosphoethanolamine (n-C16:0) + H+ + Hexadecanoate (n-C16:0)  (cytosol)
   MetaNetX MNXR102977

30. Lysophospholipase L2 (2-acylglycerophosphoethanolamine, n-C16:0) (LPLIPAL2E160), EC 3.1.1.5
   2-Acyl-sn-glycero-3-phosphoethanolamine (n-C16:0) + H2O => Sn-Glycero-3-phosphoethanolamine + H+ + Hexadecanoate (n-C16:0)  (cytosol)
   Genes: Rv0183
   MetaNetX MNXR101186

31. Acyl-[acyl-carrier-protein] synthetase  (n-C16:0) (AACPS3), EC 6.2.1.20
   Acyl carrier protein + ATP + Hexadecanoate (n-C16:0) => AMP + Palmitoyl-ACP (n-C16:0ACP) + Diphosphate  (cytosol)
   MetaNetX MNXR95142

32. Fatty acid oxidation (n-C16:0) (FAO2)
   ATP + 8 CoA + 7 FAD + 7 H2O + Hexadecanoate (n-C16:0) + 7 NAD+ => 8 Acetyl-CoA + AMP + 7 FADH2 + 7 H+ + 7 NADH + Diphosphate  (cytosol)
   Genes: fadB2 [Rv0468] and Rv0859 and fadB [Rv0860] and Rv1144 and fadA4 [Rv1323]
   MetaNetX MNXR99257

33. Fatty acid  CoA ligase  hexadecanoate (FACOAL160), EC 6.2.1.3
   ATP + CoA + Hexadecanoate (n-C16:0) <=> AMP + Palmitoyl-CoA (n-C16:0CoA) + Diphosphate  (cytosol)
   Genes: fadD23 [Rv3826] or fadD24 [Rv1529] or fadD21 [Rv1185c] or fadD9 [Rv2590]
   Rhea 30753, 30751; KEGG R01280; MetaNetX MNXR99153

34. Palmitoyl CoA desaturase  n C160CoA   n C161CoA (DESAT16), EC 1.14.19.1
   H+ + NADPH + O2 + Palmitoyl-CoA (n-C16:0CoA) => 2 H2O + Hexadecenoyl-CoA (n-C16:1CoA) + NADP+  (cytosol)
   Genes: desA3 [Rv3229c]
   MetaNetX MNXR97238

35. Fatty acid  CoA ligase  hexadecenoate (FACOAL161)
   ATP + CoA + Hexadecenoate (n-C16:1) <=> AMP + Hexadecenoyl-CoA (n-C16:1CoA) + Diphosphate  (cytosol)
   Genes: fadD34 [Rv0035] or fadD10 [Rv0099] or fadD7 [Rv0119] or fadD5 [Rv0166] or fadD4 [Rv0214] or fadD2 [Rv0270] or fadD30 [Rv0404] or fadD8 [Rv0551c] or Rv0852 or fadD14 [Rv1058] or fadD21 [Rv1185c] or fadD36 [Rv1193] or fadD6 [Rv1206] or fadD12 [Rv1427c] or fadD25 [Rv1521] or fadD24 [Rv1529] or Rv1549 or fadD11 [Rv1550] or fadD1 [Rv1750c] or fadD31 [Rv1925] or fadD15 [Rv2187] or fadD35 [Rv2505c] or fadD9 [Rv2590] or fadD26 [Rv2930] or fadD28 [Rv2941] or fadD22 [Rv2948c] or fadD29 [Rv2950c] or fadD13 [Rv3089] or fadD17 [Rv3506] or fadD18 [Rv3513c] or fadD19 [Rv3515c] or fadD3 [Rv3561] or fadD32 [Rv3801c] or fadD23 [Rv3826]
   MetaNetX MNXR99156

36. Fatty-acid-CoA thioesterase (hexadecanoate) (FACOAE160), EC 3.1.2.22, 3.1.2.2
   H2O + Palmitoyl-CoA (n-C16:0CoA) => CoA + H+ + Hexadecanoate (n-C16:0)  (cytosol)
   Genes: fcoT [Rv0098] or tesB2 [Rv2605c] or tesB1 [Rv1618]
   Rhea 16648, 16645; KEGG R01274; MetaNetX MNXR99131

37. Fatty acid synthase  n C180 (FAS180), EC 2.3.1.85
   3 H+ + Hexadecanoate (n-C16:0) + Malonyl CoA + 2 NADPH => CO2 + CoA + H2O + 2 NADP+ + Octadecanoate (n-C18:0)  (cytosol)
   Genes: fabG2 [Rv1350] and fas [Rv2524c] and inhA [Rv1484] and pks15 [Rv2947c]
   MetaNetX MNXR99402

38. 2-acyl-glycerophospho-ethanolamine acyltransferase (n-C18:0) (2AGPEAT180), EC 2.3.1.40
   2-Acyl-sn-glycero-3-phosphoethanolamine (n-C18:0) + ATP + Octadecanoate (n-C18:0) => AMP + Phosphatidylethanolamine (dioctadecanoyl, n-C18:0) + Diphosphate  (cytosol)
   MetaNetX MNXR94762

39. PLIPA1E180, EC 3.1.1.32
   H2O + Phosphatidylethanolamine (dioctadecanoyl, n-C18:0) => 2-Acyl-sn-glycero-3-phosphoethanolamine (n-C18:0) + H+ + Octadecanoate (n-C18:0)  (cytosol)
   MetaNetX MNXR102979

40. Lysophospholipase L2 (2-acylglycerophosphoethanolamine, n-C18:0) (LPLIPAL2E180), EC 3.1.1.5
   2-Acyl-sn-glycero-3-phosphoethanolamine (n-C18:0) + H2O => Sn-Glycero-3-phosphoethanolamine + H+ + Octadecanoate (n-C18:0)  (cytosol)
   Genes: (Rv0183 or Rv0215c or fadE9 [Rv0752c] or fadE10 [Rv0873] or fadE21 [Rv2789c] or fadE25 [Rv3274c]) or (fadE32 [Rv3563] and fadE33 [Rv3564])
   MetaNetX MNXR101188

41. Fatty acid oxidation (octadecanoate) (FAO3)
   ATP + 9 CoA + 8 FAD + 8 H2O + 8 NAD+ + Octadecanoate (n-C18:0) => 9 Acetyl-CoA + AMP + 8 FADH2 + 8 H+ + 8 NADH + Diphosphate  (cytosol)
   Genes: fadB2 [Rv0468] and Rv0859 and fadB [Rv0860] and Rv1144 and fadA4 [Rv1323]
   MetaNetX MNXR99259

42. Fatty acid  CoA ligase  octadecanoate (FACOAL180), EC 6.2.1.3
   ATP + CoA + Octadecanoate (n-C18:0) <=> AMP + Diphosphate + Stearoyl-CoA (n-C18:0CoA)  (cytosol)
   Genes: fadD34 [Rv0035] or fadD10 [Rv0099] or fadD7 [Rv0119] or fadD5 [Rv0166] or fadD4 [Rv0214] or fadD2 [Rv0270] or fadD30 [Rv0404] or fadD8 [Rv0551c] or Rv0852 or fadD14 [Rv1058] or fadD21 [Rv1185c] or fadD36 [Rv1193] or fadD6 [Rv1206] or fadD12 [Rv1427c] or fadD25 [Rv1521] or fadD24 [Rv1529] or Rv1549 or fadD11 [Rv1550] or fadD1 [Rv1750c] or fadD31 [Rv1925] or fadD15 [Rv2187] or fadD35 [Rv2505c] or fadD9 [Rv2590] or fadD26 [Rv2930] or fadD28 [Rv2941] or fadD22 [Rv2948c] or fadD29 [Rv2950c] or fadD13 [Rv3089] or fadD17 [Rv3506] or fadD18 [Rv3513c] or fadD19 [Rv3515c] or fadD3 [Rv3561] or fadD32 [Rv3801c] or fadD23 [Rv3826]
   Rhea 33618, 33616; MetaNetX MNXR99164

43. Stearoyl CoA desaturase  n C180CoA   n C181CoA (DESAT18), EC 1.14.19.1
   H+ + NADPH + O2 + Stearoyl-CoA (n-C18:0CoA) => 2 H2O + NADP+ + Octadecenoyl-CoA (n-C18:1CoA)  (cytosol)
   Genes: desA1 [Rv0824c] and desA2 [Rv1094] and desA3 [Rv3229c]
   MetaNetX MNXR97240

44. Fatty acid  CoA ligase  octadecenoate (FACOAL181)
   ATP + CoA + Octadecenoate (n-C18:1) <=> AMP + Octadecenoyl-CoA (n-C18:1CoA) + Diphosphate  (cytosol)
   Genes: tesB1 [Rv1618] or fadD23 [Rv3826] or fadD24 [Rv1529]
   MetaNetX MNXR99168

45. Fatty-acid-CoA thioesterase (octadecanoate) (FACOAE180), EC 3.1.2.2
   H2O + Stearoyl-CoA (n-C18:0CoA) => CoA + H+ + Octadecanoate (n-C18:0)  (cytosol)
   Genes: fcoT [Rv0098] or tesB2 [Rv2605c] or tesB1 [Rv1618]
   Rhea 30142, 30140; KEGG R08174; MetaNetX MNXR99133

46. FAS200
   3 H+ + Malonyl CoA + 2 NADPH + Octadecanoate (n-C18:0) => Arachidic acid + CO2 + CoA + H2O + 2 NADP+  (cytosol)
   Genes: fabG2 [Rv1350] and fas [Rv2524c] and inhA [Rv1484] and pks15 [Rv2947c]
   MetaNetX MNXR99409

47. Fatty acid synthase  n C240   lumped reaction (FAS240_L)
   9 H+ + 3 Malonyl CoA + 6 NADPH + Octadecanoate (n-C18:0) => 3 CO2 + 3 CoA + 3 H2O + 6 NADP+ + Tetracosanoate n C240  (cytosol)
   Genes: fabG2 [Rv1350] and fas [Rv2524c] and inhA [Rv1484] and pks15 [Rv2947c]
   MetaNetX MNXR99410

48. Fatty acid synthase  n C260 (FAS260)
   3 H+ + Malonyl CoA + 2 NADPH + Tetracosanoate n C240 => CO2 + CoA + H2O + Hexacosanoate n C260 + 2 NADP+  (cytosol)
   Genes: fabG2 [Rv1350] and fas [Rv2524c] and inhA [Rv1484] and pks15 [Rv2947c]
   MetaNetX MNXR99411

49. Palmitoyl Coenzyme A Hydrolase (ACChex)
   CoA + H+ + Hexacosanoate n C260 => H2O + Hexacosanoyl CoA n C260CoA  (cytosol)
   Genes: accD5 [Rv3280]
   MetaNetX MNXR95225

50. Acyl-CoA Carboxylase (ACCC_1)
   CO2 + H+ + Hexacosanoyl CoA n C260CoA <=> Carboxy hexacosanoyl-CoA + H2O  (cytosol)
   Genes: accD4 [Rv3799c] and accD5 [Rv3280] and accA3 [Rv3285]

51. FASm2002
   3 H+ + (S)-Methylmalonyl-CoA + 2 NADPH + Octadecanoate (n-C18:0) => CO2 + CoA + H2O + Methyl arachidic acid + 2 NADP+  (cytosol)
   Genes: pks17 [Rv1663] or pks8 [Rv1662]
   MetaNetX MNXR99433

52. FASm2202
   3 H+ + Methyl arachidic acid + (S)-Methylmalonyl-CoA + 2 NADPH => CO2 + CoA + Di-methyl behenic acid + H2O + 2 NADP+  (cytosol)
   Genes: mas [Rv2940c]
   MetaNetX MNXR99436

53. FASm2402
   Di-methyl behenic acid + 3 H+ + (S)-Methylmalonyl-CoA + 2 NADPH => CO2 + CoA + H2O + 2 NADP+ + Tri-methyl lignoceric acid  (cytosol)
   Genes: mas [Rv2940c]
   MetaNetX MNXR138343

54. PATS
   5 H+ + Octadecanoate (n-C18:0) + 4 Tri-methyl lignoceric acid + Trehalose => 5 H2O + Penta-acyl trehalose  (cytosol)
   MetaNetX MNXR143269

55. Fatty acid synthase  n C181 (FAS181)
   4 H+ + Hexadecanoate (n-C16:0) + Malonyl CoA + 3 NADPH + O2 => CO2 + CoA + 3 H2O + 3 NADP+ + Octadecenoate (n-C18:1)  (cytosol)
   Genes: fabG2 [Rv1350] and fas [Rv2524c] and inhA [Rv1484] and pks15 [Rv2947c]
   MetaNetX MNXR99406

56. FAO10
   ATP + 9 CoA + 7 FAD + 8 H2O + 8 NAD+ + Octadecenoate (n-C18:1) => 9 Acetyl-CoA + AMP + 7 FADH2 + 8 H+ + 8 NADH + Diphosphate  (cytosol)
   Genes: fadB2 [Rv0468] and Rv0859 and fadB [Rv0860] and Rv1144 and fadA4 [Rv1323]
   MetaNetX MNXR99246

57. Fatty acid synthase  n C161 (FAS161)
   4 H+ + Malonyl CoA + 3 NADPH + O2 + Tetradecanoate (n-C14:0) => CO2 + CoA + 3 H2O + Hexadecenoate (n-C16:1) + 3 NADP+  (cytosol)
   Genes: fabG2 [Rv1350] and fas [Rv2524c] and inhA [Rv1484] and pks15 [Rv2947c]
   MetaNetX MNXR99400

58. FAO11
   ATP + 8 CoA + 6 FAD + 7 H2O + Hexadecenoate (n-C16:1) + 7 NAD+ => 8 Acetyl-CoA + AMP + 6 FADH2 + 7 H+ + 7 NADH + Diphosphate  (cytosol)
   Genes: fadB2 [Rv0468] and Rv0859 and fadB [Rv0860] and Rv1144 and fadA4 [Rv1323]
   MetaNetX MNXR99247

59. HDECH
   1-hexadecanoyl-sn-glycerol 3-phosphate + H2O <=> Glycerol 3-phosphate + 3 H+ + Hexadecenoate (n-C16:1)  (cytosol)

60. FAD_8
   CoA + FAD + NAD+ + Tetradecanoyl-CoA (n-C14:0CoA) => Acetyl-CoA + Dodecanoyl-CoA + FADH2 + NADH  (cytosol)
   Genes: (fadE1 [Rv0131c] or fadE2 [Rv0154c] or Rv0215c or fadE4 [Rv0231] or fadE5 [Rv0244c] or fadE6 [Rv0271c] or fadE7 [Rv0400c] or fadE9 [Rv0752c] or fadE10 [Rv0873] or fadE12 [Rv0972c] or fadE13 [Rv0975c] or mbtN [Rv1346] or fadE15 [Rv1467c] or fadE16 [Rv1679] or fadE18 [Rv1933c] or fadE17 [Rv1934c] or fadE20 [Rv2724c] or fadE21 [Rv2789c] or fadE22 [Rv3061c] or fadE24 [Rv3139] or fadE23 [Rv3140] or fadE25 [Rv3274c] or fadE26 [Rv3504] or fadE27 [Rv3505] or fadE29 [Rv3543c] or fadE28 [Rv3544c] or fadE30 [Rv3560c] or fadE31 [Rv3562] or fadE32 [Rv3563] or fadE33 [Rv3564] or fadE34 [Rv3573c] or fadE36 [Rv3761c] or fadE35 [Rv3797] or fadE8 [Rv0672] or fadE19 [Rv2500c]) and (echA1 [Rv0222] or echA2 [Rv0456c] or echA3 [Rv0632c] or echA4 [Rv0673] or echA5 [Rv0675] or echA7 [Rv0971c] or echA8 [Rv1070c] or echA9 [Rv1071c] or echA11 [Rv1141c] or echA10 [Rv1142c] or echA12 [Rv1472] or echA13 [Rv1935c] or echA14 [Rv2486] or echA15 [Rv2679] or echA16 [Rv2831] or echA17 [Rv3039c] or echA19 [Rv3516] or echA20 [Rv3550] or echA21 [Rv3774] or echA6 [Rv0905] or Rv3374 or echA18 [Rv3373]) and (fadB2 [Rv0468] or fadB3 [Rv1715] or fadB5 [Rv1912c] or fadB4 [Rv3141]) and (fadA2 [Rv0243] or fadA3 [Rv1074c] or fadA5 [Rv3546] or fadA6 [Rv3556c] or fadA4 [Rv1323] or Rv0859)

61. FAD_9
   CoA + Dodecanoyl-CoA + FAD + NAD+ => Acetyl-CoA + 1-decanoyl-CoA + FADH2 + NADH  (cytosol)
   Genes: (fadE1 [Rv0131c] or fadE2 [Rv0154c] or Rv0215c or fadE4 [Rv0231] or fadE5 [Rv0244c] or fadE6 [Rv0271c] or fadE7 [Rv0400c] or fadE9 [Rv0752c] or fadE10 [Rv0873] or fadE12 [Rv0972c] or fadE13 [Rv0975c] or mbtN [Rv1346] or fadE15 [Rv1467c] or fadE16 [Rv1679] or fadE18 [Rv1933c] or fadE17 [Rv1934c] or fadE20 [Rv2724c] or fadE21 [Rv2789c] or fadE22 [Rv3061c] or fadE24 [Rv3139] or fadE23 [Rv3140] or fadE25 [Rv3274c] or fadE26 [Rv3504] or fadE27 [Rv3505] or fadE29 [Rv3543c] or fadE28 [Rv3544c] or fadE30 [Rv3560c] or fadE31 [Rv3562] or fadE32 [Rv3563] or fadE33 [Rv3564] or fadE34 [Rv3573c] or fadE36 [Rv3761c] or fadE35 [Rv3797] or fadE8 [Rv0672] or fadE19 [Rv2500c]) and (echA1 [Rv0222] or echA2 [Rv0456c] or echA3 [Rv0632c] or echA4 [Rv0673] or echA5 [Rv0675] or echA7 [Rv0971c] or echA8 [Rv1070c] or echA9 [Rv1071c] or echA11 [Rv1141c] or echA10 [Rv1142c] or echA12 [Rv1472] or echA13 [Rv1935c] or echA14 [Rv2486] or echA15 [Rv2679] or echA16 [Rv2831] or echA17 [Rv3039c] or echA19 [Rv3516] or echA20 [Rv3550] or echA21 [Rv3774] or echA6 [Rv0905] or Rv3374 or echA18 [Rv3373]) and (fadB2 [Rv0468] or fadB3 [Rv1715] or fadB5 [Rv1912c] or fadB4 [Rv3141]) and (fadA2 [Rv0243] or fadA3 [Rv1074c] or fadA5 [Rv3546] or fadA6 [Rv3556c] or fadA4 [Rv1323] or Rv0859)

62. FAD_10
   CoA + 1-decanoyl-CoA + FAD + NAD+ => Acetyl-CoA + FADH2 + NADH + Octanoyl-CoA (n-C8:0CoA)  (cytosol)
   Genes: (fadE1 [Rv0131c] or fadE2 [Rv0154c] or Rv0215c or fadE4 [Rv0231] or fadE5 [Rv0244c] or fadE6 [Rv0271c] or fadE7 [Rv0400c] or fadE9 [Rv0752c] or fadE10 [Rv0873] or fadE12 [Rv0972c] or fadE13 [Rv0975c] or mbtN [Rv1346] or fadE15 [Rv1467c] or fadE16 [Rv1679] or fadE18 [Rv1933c] or fadE17 [Rv1934c] or fadE20 [Rv2724c] or fadE21 [Rv2789c] or fadE22 [Rv3061c] or fadE24 [Rv3139] or fadE23 [Rv3140] or fadE25 [Rv3274c] or fadE26 [Rv3504] or fadE27 [Rv3505] or fadE29 [Rv3543c] or fadE28 [Rv3544c] or fadE30 [Rv3560c] or fadE31 [Rv3562] or fadE32 [Rv3563] or fadE33 [Rv3564] or fadE34 [Rv3573c] or fadE36 [Rv3761c] or fadE35 [Rv3797] or fadE8 [Rv0672] or fadE19 [Rv2500c]) and (echA1 [Rv0222] or echA2 [Rv0456c] or echA3 [Rv0632c] or echA4 [Rv0673] or echA5 [Rv0675] or echA7 [Rv0971c] or echA8 [Rv1070c] or echA9 [Rv1071c] or echA11 [Rv1141c] or echA10 [Rv1142c] or echA12 [Rv1472] or echA13 [Rv1935c] or echA14 [Rv2486] or echA15 [Rv2679] or echA16 [Rv2831] or echA17 [Rv3039c] or echA19 [Rv3516] or echA20 [Rv3550] or echA21 [Rv3774] or echA6 [Rv0905] or Rv3374 or echA18 [Rv3373]) and (fadB2 [Rv0468] or fadB3 [Rv1715] or fadB5 [Rv1912c] or fadB4 [Rv3141]) and (fadA2 [Rv0243] or fadA3 [Rv1074c] or fadA5 [Rv3546] or fadA6 [Rv3556c] or fadA4 [Rv1323] or Rv0859)

63. FASm180
   15 H+ + 4 Malonyl CoA + (S)-Methylmalonyl-CoA + 10 NADPH + Octanoate (n-C8:0) => 5 CO2 + 5 CoA + 5 H2O + 10-methylstearic acid + 10 NADP+  (cytosol)
   Genes: pks17 [Rv1663] or pks8 [Rv1662]
   MetaNetX MNXR99430